SSL1 (SGD:S000003995)
Organism: Saccharomyces cerevisiae S288C
Type: Gene Ontology causal activity model

Annotated activities:
- SSL1 acts in nucleotide-excision repair [mutant phenotype: PMID 7891722]
- SSL1 acts in transcription by RNA polymerase II [direct assay: PMID 19818408]
- SSL1 has ubiquitin protein ligase activity [direct assay: PMID 15837426]
- SSL1 has zinc ion binding [automatically integrated combinatorial: PMID 30358795]
Other statements:
- SSL1 (part of nucleotide-excision repair factor 3 complex) [direct assay: PMID 8855246]
- SSL1 (part of transcription factor TFIIH core complex) [direct assay: PMID 14500720]
- SSL1 (part of transcription factor TFIIH holo complex) [direct assay: PMID 27381459]